6-Phospho-D-gluconate (cpd00284) in ModelSEED biochemistry

formula C6H10O10P, charge -3, mass 274.0; SMILES O=C([O-])[C@H](O)[C@@H](O)[C@H](O)[C@H](O)COP(=O)([O-])[O-]; InChIKey BIRSGZKFKXLSJQ-SQOUGZDYSA-K

Synonyms: 6-O-phosphonato-D-gluconate; 6-p gluconate; 6-phospho D-gluconate; 6-phospho gluconate; 6-phosphogluconic acid; D-gluconate 6-phosphate

KEGG C00345; MetaCyc CPD-2961; ChEBI 58759; BiGG 6pgc

Formed in:
- ATP + GLCN <=> ADP + H+ + 6-Phospho-D-gluconate (rxn01275, EC 2.7.1.12)
- H2O + 6-phospho-D-glucono-1-5-lactone => H+ + 6-Phospho-D-gluconate (rxn01476, EC 3.1.1.31)
- H+ [outside] + 6-Phospho-D-gluconate [outside] <=> H+ [inside] + 6-Phospho-D-gluconate [inside] (rxn05482)
- 6-phospho-D-glucono-1-5-lactone => 6-Phospho-D-gluconate (rxn30593)
- 6-Phospho-D-gluconate [inside] <=> 6-Phospho-D-gluconate [outside] (rxn32772)
Consumed in:
- NADP + 6-Phospho-D-gluconate <=> NADPH + CO2 + D-Ribulose5-phosphate (rxn01115, EC 1.1.1.351, 1.1.1.44)
- NAD + 6-Phospho-D-gluconate <=> NADH + H+ + 6-Phospho-2-dehydro-D-gluconate (rxn01474, EC 1.1.1.43)
- NADP + 6-Phospho-D-gluconate <=> NADPH + H+ + 6-Phospho-2-dehydro-D-gluconate (rxn01475, EC 1.1.1.43)
- 6-Phospho-D-gluconate => H2O + 2-Keto-3-deoxy-6-phosphogluconate (rxn01477, EC 4.2.1.12)
- NAD + 6-Phospho-D-gluconate <=> NADH + CO2 + D-Ribulose5-phosphate (rxn11040, EC 1.1.1.343, 1.1.1.44)
- 6-Phospho-D-gluconate => H2O + 2-Dehydro-3-deoxy-D-galactonate 6-phosphate (rxn15296, EC 4.2.1.12)
- 6-Phospho-D-gluconate + NAD-P-OR-NOP <=> H+ + 6-Phospho-2-dehydro-D-gluconate + NADH-P-OR-NOP (rxn16890, EC 1.1.1.43)
- 6-Phospho-D-gluconate + NAD-P-OR-NOP <=> CO2 + D-Ribulose5-phosphate + NADH-P-OR-NOP (rxn19016, EC 1.1.1.351, 1.1.1.44)
- H2O + 6-Phospho-D-gluconate => Phosphate + GLCN (rxn26129, EC 3.1.3.-)
- NADP + 6-Phospho-D-gluconate <=> NADPH + CO2 + L-ribulose-5-phosphate (rxn33859, EC 1.1.1.44)